HES1 (hairy and enhancer of split 1, (Drosophila))
Signalling relations curated in SPIKE. Organism: Homo sapiens.

- Upstream: WNT1 activates (+) HES1 [Jayasena 2008, PMID 18495817]
- Upstream: NOTCH1 activates (+) HES1 [Jayasena 2008, PMID 18495817]
- Interacts with: JAK2 [PMID 15156153]; ID1 [PMID 10022839]; ID3 [PMID 11756408]; ID2 [PMID 11756408]; ID4 [PMID 11756408]; HEY2 [PMID 11486045]; FANCG (IP) [PMID 18550849]; FRA10AC1 (Y2H) [PMID 16169070]; STAT3 [PMID 15156153]